MNXR192888: reaction in the MetaNetX namespace

Reaction: a holo [ClbK polyketide synthase] + L-cysteinyl-5'-AMP = L-cysteinyl-[ClbK polyketide synthase] + H(+) + AMP
Mass and charge balanced.
Compounds:
- a holo [ClbK polyketide synthase] (MNXM1134228; metacycM:ClbK-PKS), C14H25N3O8PS*2, charge -1, SMILES [*]N[C@@H](COP(=O)([O-])OCC(C)(C)[C@@H](O)C(=O)NCCC(=O)NCCS)C([*])=O
- L-cysteinyl-5'-AMP (MNXM7232; chebi:144924), C13H19N6O8PS, charge 0, SMILES NC1=NC=NC2=C1N=CN2[C@@H]1O[C@H](COP(=O)([O-])OC(=O)[C@@H]([NH3+])CS)[C@@H](O)[C@H]1O
- L-cysteinyl-[ClbK polyketide synthase] (MNXM1134259; metacycM:Cys-ClbK-PKS), C17H31N4O9PS2*2, charge 0, SMILES [*]N[C@@H](COP(=O)([O-])OCC(C)(C)[C@@H](O)C(=O)NCCC(=O)NCCSC(=O)[C@@H]([NH3+])CS)C([*])=O
- H(+) (MNXM1; mnx:PROTON), H, charge 1, SMILES [H+]
- AMP (MNXM728294; chebi:456215), C10H12N5O7P, charge -2, SMILES NC1=NC=NC2=C1N=CN2[C@@H]1O[C@H](COP(=O)([O-])[O-])[C@@H](O)[C@H]1O

The same reaction in each source database:
- MetaCyc RXN-21127: (L-cysteinyl)adenylate + a holo [ClbK polyketide synthase] => L-cysteinyl-[ClbK polyketide synthase] + AMP + H+
